Reaction: daidzein + H(+) + H2O = (2R,3S)-2,4',7-trihydroxyisoflavanone
Mass and charge balanced.
Compounds:
- daidzein (MNXM1227; chebi:77764), C15H9O4, charge -1, SMILES O=C1C(C2=CC=C(O)C=C2)=COC2=C1C=CC([O-])=C2
- H(+) (MNXM1; mnx:PROTON), H, charge 1, SMILES [H+]
- H2O (WATER; mnx:WATER), H2O, charge 0, SMILES [H]O[H]
- (2R,3S)-2,4',7-trihydroxyisoflavanone (MNXM722745; chebi:63325), C15H12O5, charge 0, SMILES O=C1C2=C(C=C(O)C=C2)O[C@@H](O)[C@@H]1C1=CC=C(O)C=C1

The same reaction in each source database:
- KEGG: 2,7,4'-Trihydroxyisoflavanone <=> Daidzein + H2O
- MetaCyc: (2R,3S)-2,4',7-trihydroxyisoflavanone => daidzein + H2O
- Rhea: (2R,3S)-2,4',7-trihydroxyisoflavanone = daidzein + H2O + H(+)
- SABIO-RK: 2,7,4'-Trihydroxyisoflavanone = H2O + Daidzein
- ModelSEED: 2,7,4'-Trihydroxyisoflavanone = H2O + H+ + Daidzein

Names: 2,7,4'-trihydroxyisoflavanone hydro-lyase (daidzein-forming); 2,7,4'-trihydroxyisoflavanone hydro-lyase; 2-hydroxyisoflavanone dehydratase; R07317
EC numbers: 4.2.1.105 (2-hydroxyisoflavanone dehydratase)
Source identifiers: KEGG R07317, MetaCyc RXN-3284, Rhea 16445, SABIO-RK 8492, ModelSEED rxn05065
MetaNetX MNXR141216
